OptFlux repository model iCyh755: superpathway of fatty acid biosynthesis II (plant)
Organism: an organism that the file does not name
1 reaction and 13 genes.
The model file names no subsystems; reactions are grouped by the subsystem or pathway that their identifiers have in BiGG, VMH, KEGG or MetaCyc, so a group may be only a fragment of its pathway.

1. fatty-acid--CoA ligase (dodecanoate), peroxisomal (rxn09452), EC 6.2.1.3
   H+ + ATP + CoA + ddca → PPi + AMP + Lauroyl-CoA  (cytosol)
   Genes: Cyan8802_0339 or Cyan8802_1861 or Cyan8802_1865 or Cyan8802_2184 or Cyan8802_3090 or Cyan8802_3092 or Cyan8802_3094 or Cyan8802_3097 or Cyan8802_3737 or Cyan8802_3739 or Cyan8802_3740 or Cyan8802_3741 or Cyan8802_4074